# KRT78
Organism: Homo sapiens
Identifier: Q8N1N4
Protein name: Keratin, type II cytoskeletal 78

Regulation collected from pathway and interaction resources:
Binding partners, no direction known: KRT33B [HuRI, IntAct; PMID 32296183]; KRT35 [HuRI, IntAct; PMID 32296183]

Intercellular roles and location: ecm, intracellular